mmu-miR-3085-5p
Mus musculus, miRTarBase

Content: experimentally tested microRNA to target interactions; genes are those of the organism named

Weak evidence from HITS-CLIP, PMID 21258322 (1):
Rbm14
